scn1lab (ZFIN:ZDB-GENE-060906-1)
GO-CAM causal activity model. Organism: Danio rerio.

Annotated activities:
- scn1lab acts causally upstream of or within swimming behavior [PMID 24002024]
- scn1lab acts causally upstream of or within regulation of glycolytic process [PMID 27066534]
- scn1lab acts causally upstream of or within synaptic signaling [PMID 27305978]
- scn1lab acts causally upstream of or within neuronal action potential [PMID 24002024]
- scn1lab acts causally upstream of or within regulation of circadian rhythm [PMID 28812061]
- scn1lab acts causally upstream of or within regulation of locomotor rhythm [PMID 28812061]
- scn1lab acts causally upstream of or within regulation of oxidative phosphorylation [PMID 27066534]